Glycolysis and gluconeogenesis
Organism: Bos taurus. WikiPathways WP1027.
This pathway was inferred from Homo sapiens pathway WP534 with a 94.0% conversion rate.
Classified as: glycolysis/gluconeogenesis pathway; gluconeogenesis pathway

Glycolysis is the metabolic pathway that converts glucose C6H12O6, into pyruvate, CH3COCOO− + H+. The free energy released in this process is used to form the ATP and NADH.
Gluconeogenesis is a metabolic pathway that results in the generation of glucose from non-carbohydrate carbon substrates such as pyruvate, lactate, glycerol, glucogenic amino acids, and fatty acids.
Description adapted from Wikipedia.

Interactions (the order is not curated; it follows the arrows of the diagram):
1. Glucose <-> Glucose (stimulated by (SLC2A2, SLC2A5, SLC2A1, SLC2A4, SLC2A3))
2. Glucose leads to Glucose-6P (catalysed by (HK1, HK3, HK2, GCK))
3. Glucose-6P leads to Glucose (catalysed by G6PC (G6PC1))
4. Glucose-6P <-> [Pentose Phosphate Pathway] (also taking part, side not shown in the drawing: [Glycogen metabolism])
5. Dihydroxyacetone-P <-> Glyceraldehyde 3P (catalysed by TPI1)
6. Dihydroxyacetone-P leads to [Triglyceride synthesis]
7. Glyceraldehyde 3P <-> 1,3BP-Glycerate (catalysed by (GAPDH, GAPDHS))
8. 1,3BP-Glycerate <-> 3P-Glycerate (catalysed by (PGK1, PGK2))
9. 3P-Glycerate <-> 2P-Glycerate (catalysed by (PGAM2, PGAM1))
10. 2P-Glycerate <-> P-enolpyruvate (catalysed by (ENO3, ENO1, ENO2))
11. P-enolpyruvate leads to Pyruvate (catalysed by (PKM2, PKLR))
12. Pyruvate leads to Pyruvate (catalysed by MPC2:MPC1 complex)
13. Pyruvate <-> Lactate (catalysed by (LDHAL6B, LDHA, LDHC, LDHB))
14. Pyruvate leads to Oxaloacetate (catalysed by PC)
15. Pyruvate <-> Acetyl-CoA (catalysed by (DLD, PDHX, PDHA1, PDHA2, DLAT, PDHB))
16. Oxaloacetate <-> Malate (catalysed by MDH2)
17. Acetyl-CoA leads to [TCA Cycle]
18. [TCA Cycle] leads to Malate (dashed line)
19. Malate <-> Oxaloacetate (catalysed by MDH1)
20. Malate <-> Malate
21. Oxaloacetate <-> Aspartate (catalysed by GOT1)
22. Oxaloacetate leads to P-enolpyruvate (catalysed by PCK1)
23. Aspartate <-> Aspartate
24. Aspartate <-> Oxaloacetate (catalysed by GOT2)
25. Gluconeogenesis is converted to Gluconeogenesis
26. Fructose 6P <-> Glucose-6P (catalysed by GPI)
27. Fructose 6P leads to Fructose-1,6BP (catalysed by (PFKP, PFKM, PFKL))
28. Fructose-1,6BP leads to Fructose 6P (catalysed by (FBP1, FBP2))
29. Fructose-1,6BP <-> Glyceraldehyde 3P (also taking part, side not shown in the drawing: Dihydroxyacetone-P; catalysed by (ALDOA, ALDOC, ALDOB))

Genes and proteins (49): TPI1, PFKP, FBP1, ALDOA, LDHAL6B, PKM, ALDOC, SLC2A2, GOT1, GAPDH, DLD, PC, PDHX, GPI, PFKM, GOT2, PGK1, GAPDHS, MDH1, PKLR, SLC2A5, PDHA1, MDH2, LDHA, HK1, PDHA2, SLC2A1, PGAM2, DLAT, PFKL, ENO3, ENO1, LDHC, HK3, LDHB, MPC2, MPC1, ENO2, G6PC1, HK2, PCK1, PDHB, PGK2, SLC2A4, FBP2, SLC2A3, GCK, PGAM1, ALDOB

Metabolites: Malate (HMDB0000744), 2P-Glycerate (HMDB0000362), Oxaloacetate (HMDB0000223), 1,3BP-Glycerate (HMDB0001270), Acetyl-CoA (HMDB0001206), 3P-Glycerate (HMDB0000807), Fructose-1,6BP (HMDB0001058), Lactate (HMDB0000190), Glucose (HMDB0000122), Glyceraldehyde 3P (HMDB0001112), Pyruvate (HMDB0000243), Fructose 6P (HMDB0000124), Aspartate (HMDB0000191), Dihydroxyacetone-P (HMDB0001473), P-enolpyruvate (HMDB0000263), Glucose-6P (HMDB0001401)

Linked pathways: Pentose Phosphate Pathway; Triglyceride synthesis; Glycogen metabolism; TCA Cycle
Diagram labels: Cytosol; Mitochondrion
Notes on components:
- G6PC (G6PC1): Not present in brain and muscle, so those organs can not produce their own glucose in the gluconeogenesis pathway
- GCK: Gck is mainly active in liver
References:
- Bricker DK et al. (2012) A mitochondrial pyruvate carrier required for pyruvate uptake in yeast, Drosophila, and humans. Science. PMID 22628558